Pathway figure: Subcellular localization and metabolic pathways of significantly-modulated genes in the fatty acid synthesis pathway during the pre-viremic stage of LCMV-WE infection in macaque liver tissues
Paper: Gene expression in primate liver during viral hemorrhagic fever. Mahmoud Djavani, et al. Virol J. 2009;6:20-20. PMC2657139, F3
Possible Homo sapiens genes, matched automatically to the figure's text: WDTC1

Caption: Subcellular localization and metabolic pathways of significantly-modulated genes in the fatty acid synthesis pathway during the pre-viremic stage of LCMV-WE infection in macaque liver tissues. Red or green color corresponds to up- or down-regulation of gene expression, respectively. ATP citrate lyase is encoded by ACLY (Tables and ), Acetyl-CoA carboxylase is encoded by ACACB (Table ), thiolase is encoded by ACAT2 (Tables and ), 3-hydroxyacyl-CoA dehydrogenase is encoded by HADHA (Table ), enoyl-CoA hydratase is encoded by ECHS1 (Table ) and acyl-CoA desaturase is encoded by SCD (Table ).
